# Anthracosis
Organism: Homo sapiens
Source: DisGeNet, disease

Members (7):
ATP1A4, FLACC1, IL1A, IL1B, IL1RN, RBM26, TNF